Organism: Homo sapiens
Source: CollecTRI2
Regulator class: candidate transcription cofactor
Content: signed links from curated resources and from text mining of abstracts (ExTRI2); counts in brackets are statements of an increase or a decrease

Activated targets (21):
- CASP8 (caspase 8): ExTRI2; PMID 23756179, 17616526
- CCNA2 (cyclin A2): ExTRI2; PMID 21689726
- CCNB1 (cyclin B1): ExTRI2; PMID 21689726
- CDH2 (cadherin 2): ExTRI2; PMID 26607076
- CTNNB1 (catenin beta 1): ExTRI2; PMID 32994691
- FOXD3 (forkhead box D3): ExTRI2; PMID 21689726
- IL1B (interleukin 1 beta): ExTRI2; PMID 29177754
- IL6 (interleukin 6): ExTRI2; PMID 29177754
- KRAS (KRas proto-oncogene, GTPase): ExTRI2; PMID 17974974
- MFAP2 (microfibril associated protein 2): ExTRI2 (2 up, 0 down); PMID 32791452
- MGMT (O-6-methylguanine-DNA methyltransferase): ExTRI2; PMID 26972001
- MITF (melanocyte inducing transcription factor): ExTRI2; PMID 37236596
- MMP2 (matrix metallopeptidase 2): ExTRI2; PMID 26607076
- NANOG (Nanog homeobox): ExTRI2; PMID 21689726
- POU5F1 (POU class 5 homeobox 1): ExTRI2 (2 up, 0 down); PMID 33606987, 21689726
- RAD51 (RAD51 recombinase): ExTRI2; PMID 26972001
- SNAI1 (snail family transcriptional repressor 1): ExTRI2 (2 up, 0 down); PMID 26607076
- SOX2 (SRY-box transcription factor 2): ExTRI2 (2 up, 0 down); PMID 33606987, 21689726
- TP53 (tumor protein p53): ExTRI2 (2 up, 0 down); PMID 23756179, 17616526, 26376479
- TWIST1 (twist family bHLH transcription factor 1): ExTRI2 (2 up, 0 down); PMID 26607076
- VIM (vimentin): ExTRI2; PMID 26607076

Repressed targets (5):
- ARHGAP24 (Rho GTPase activating protein 24): ExTRI2; PMID 34785774
- BCL2 (BCL2 apoptosis regulator): ExTRI2; PMID 26376479
- CDH1 (cadherin 1): ExTRI2 (0 up, 2 down); PMID 26607076, 36418920
- HSPB8 (heat shock protein family B (small) member 8): ExTRI2 (1 up, 1 down); PMID 36881338
- TIMP2 (TIMP metallopeptidase inhibitor 2): ExTRI2; PMID 26607076

Targets with no sign in the literature, given a positive sign by the database's default rules (10):
- MYC (MYC proto-oncogene, bHLH transcription factor): ExTRI2; PMID 35231103, 17616526
- GPR158 (G protein-coupled receptor 158): ExTRI2; PMID 30355501
- BDNF (brain derived neurotrophic factor): ExTRI2; PMID 30355501
- CCND1 (cyclin D1): ExTRI2; PMID 17616526
- CTCF (CCCTC-binding factor): ExTRI2; PMID 24130125
- RAD50 (RAD50 double strand break repair protein): ExTRI2; PMID 36736531
- NBN (nibrin): ExTRI2; PMID 36736531
- GAST (gastrin): ExTRI2; PMID 22875848
- EPCAM (epithelial cell adhesion molecule): ExTRI2; PMID 24572141
- CASP3 (caspase 3): ExTRI2; PMID 17616526

Regulator: RBBP4 (RB binding protein 4, chromatin remodeling factor)
